Curated lipid reactions of one Mus musculus enzyme (SwissLipids):

- O2 + (5Z,8Z,11Z,14Z)-eicosatetraenoate => 12(S)-HPETE [RHEA:10429]
- (9Z,12Z)-octadecadienoate + O2 => (13S)-hydroperoxy-(9Z,11E)-octadecadienoate [RHEA:22781]
- 1-O-methyl-(5Z,8Z,11Z,14Z)-eicosatetraenoate + O2 => 1-O-methyl-(12S)-hydroperoxy-(5Z,8Z,10E,14Z)-eicosatetraenoate [RHEA:41316]
- (5Z,8Z,11Z)-eicosatrienoate + O2 => (12S)-hydroperoxy-(5Z,8Z,10E)-eicosatrienoate [RHEA:41325]
- O2 + (8Z,11Z,14Z)-eicosatrienoate => (12S)-hydroperoxy-(8Z,10E,14Z)-eicosatrienoate [RHEA:41329]
- 1-O-methyl-(9Z,12Z)-octadecadienoate + O2 => 1-O-methyl-(13S)-hydroperoxy-(9Z,11E)-octadecadienoate [RHEA:41757]

Together, these records describe Alox12e (Polyunsaturated fatty acid (12S)/(13S)-lipoxygenase, epidermal-type, P55249), Mus musculus.